MNXR170359: reaction in the MetaNetX namespace

Reaction: [LarE protein]-S-[5-carboxy-1-(5-O-phosphono-beta-D-ribofuranosyl)pyridinium-3-carbonyl]-L-cysteine = [LarE protein]-dehydroalanine + pyridinium-3-carboxylate-5-thiocarboxylate mononucleotide
Not balanced or not checked.
Compounds:
- [LarE protein]-S-[5-carboxy-1-(5-O-phosphono-beta-D-ribofuranosyl)pyridinium-3-carbonyl]-L-cysteine (MNXM1090801; rheaG:13983)
- [LarE protein]-dehydroalanine (MNXM1090803; rheaG:13985)
- pyridinium-3-carboxylate-5-thiocarboxylate mononucleotide (MNXM745495; chebi:138330), C12H11NO10PS, charge -3, SMILES O=C([O-])C1=C[N+]([C@@H]2O[C@H](COP(=O)([O-])[O-])[C@@H](O)[C@H]2O)=CC(C(=O)[S-])=C1

The same reaction in each source database:
- Rhea 54768: [LarE protein]-S-[5-carboxy-1-(5-O-phosphono-beta-D-ribofuranosyl)pyridinium-3-carbonyl]-L-cysteine = [LarE protein]-dehydroalanine + pyridinium-3-carboxylate-5-thiocarboxylate mononucleotide + H(+)
